# C2a-C2b:*-C6a:C2c-C2c
KEGG reaction class RC00667 (atom-type changes at the reaction centre, the different atoms and the matched atoms)

Substrate-product pairs:
- cis-Aconitate / Itaconate
- Isopentenyl phosphate / trans-Anhydromevalonate 5-phosphate
- Itaconate / trans-Aconitate

Reactions:
- cis-Aconitate <=> Itaconate + CO2 (R02243)
- trans-Anhydromevalonate 5-phosphate <=> Isopentenyl phosphate + CO2 (R12895)
- trans-Aconitate <=> Itaconate + CO2 (R11749)

Pathways:
- C5-Branched dibasic acid metabolism (rn00660)
- Terpenoid backbone biosynthesis (rn00900)
- Metabolic pathways (rn01100)
- Biosynthesis of secondary metabolites (rn01110)

Orthologs:
- flavin prenyltransferase [EC:2.5.1.129] (K03186)
- aconitate decarboxylase [EC:4.1.1.6] (K17724)
- trans-aconitate decarboxylase [EC:4.1.1.113] (K22004)
- anhydromevalonate phosphate decarboxylase [EC:4.1.1.126] (K25518)
